Organism: Desulfovibrio desulfuricans G20
Source: RegPrecise 3
Regulator type: Transcription factor
Size: 7 genes in 3 operons
Method: comparative genomics reconstruction; positions are relative to the first gene's start codon

Regulated operons:
- clpP. Site: CTTGAAC-(12)-CCCGAT at -81 (score 6.6). Genes: clpP (Dde_2220): ATP-dependent Clp protease proteolytic subunit (EC 3.4.21.92).
- clpX-lon. Site: CTTGAAA-(14)-ACCGAT at -135 (score 6.8). Genes: clpX (Dde_2219): ATP-dependent Clp protease, ATP-binding subunit ClpX; lon (Dde_2218): ATP-dependent protease La (EC 3.4.21.53) Type I.
- Dde_0246-rpoZ-dnaJ-Dde_0249. Sites: CCGGAAA-(11)-GCACAT at -271 (score 4.3); CCTGACA-(14)-CCCGAA at 99 (score 5.2). Genes: Dde_0246: hypothetical protein; rpoZ (Dde_0247): DNA-directed RNA polymerase omega subunit (EC 2.7.7.6); dnaJ (Dde_0248): Chaperone protein DnaJ; Dde_0249: Molybdenum cofactor biosynthesis enzyme.

Regulon: RpoH regulon
Biological process: Heat shock response
Effector: Heat shock
Regulator family: Sigma70
Regulator locus tag: Dde_2116
Regulog: RpoH - Desulfovibrionales
